MNXR201239: reaction in the MetaNetX namespace

Reaction: (Z)-3-hydroxypropyl-N-(sulfonatooxy)methanimidothioate = 3-hydroxypropyl isothiocyanate + sulfate
Mass and charge balanced.

The same reaction in each source database:
- Rhea 69280: (Z)-3-hydroxypropyl-N-(sulfonatooxy)methanimidothioate = 3-hydroxypropyl isothiocyanate + sulfate
